Organism: Candida albicans (strain WO-1) (Yeast)

Sub-pathway: L-ornithine and N-acetyl-L-glutamate from L-glutamate and N(2)-acetyl-L-ornithine (cyclic)
Step 1 of 1: Arginine biosynthesis bifunctional protein ArgJ, mitochondrial, gene CAWG_05565, UniProt C4YTS0, EC 2.3.1.35, 2.3.1.1
  N(2)-acetyl-L-ornithine + L-glutamate = N-acetyl-L-glutamate + L-ornithine [RHEA:15349]
  L-glutamate + acetyl-CoA = N-acetyl-L-glutamate + CoA + H(+) [RHEA:24292]
  Location: Mitochondrion matrix
  Function: Catalyzes two activities which are involved in the cyclic version of arginine biosynthesis: the synthesis of acetylglutamate from glutamate and acetyl-CoA, and of ornithine by transacetylation between acetylornithine and glutamate.
  Evidence for the pathway: by sequence model

Sub-pathway: N(2)-acetyl-L-ornithine from L-glutamate
Step 1 of 4: Arginine biosynthesis bifunctional protein ArgJ, mitochondrial, gene CAWG_05565, UniProt C4YTS0, EC 2.3.1.35, 2.3.1.1
  N(2)-acetyl-L-ornithine + L-glutamate = N-acetyl-L-glutamate + L-ornithine [RHEA:15349]
  L-glutamate + acetyl-CoA = N-acetyl-L-glutamate + CoA + H(+) [RHEA:24292]
  Location: Mitochondrion matrix
  Function: Catalyzes two activities which are involved in the cyclic version of arginine biosynthesis: the synthesis of acetylglutamate from glutamate and acetyl-CoA, and of ornithine by transacetylation between acetylornithine and glutamate.
  Evidence for the pathway: by sequence model

Pathway: L-arginine biosynthesis (amino-acid biosynthesis) in Candida albicans (strain WO-1) (Yeast).
